Organism: Homo sapiens

Regulation collected from pathway and interaction resources:
PSEN1 (Presenilin-1) activates [this complex] [SIGNOR; PMID 10497236, 10593990, 25610395]
IFITM3 (Interferon-induced transmembrane protein 3) activates [this complex] [SIGNOR; PMID 32879487]

Intercellular roles and location: transmembrane

Target: APH1A+NCSTN+PSEN1+PSENEN
Identifier: complex of P49768_Q92542_Q96BI3_Q9NZ42